Candidate Homo sapiens genes, from OCR of the figure and alias matching: FGF8, SHH, RELA, EDAR, EDA, EDARADD, TRAF2, EGFR, TGFA, TRAF6, EGF

Caption: Alternative kinetic model incorporating unknown transcription factor (TFx) activation by Eda/Edar signaling. This model is a diagram of the alternative hypothesis that is more consistent with the quantitative mRNA data for Eda/Edar signaling than the hypothesis that NFκB1 serves as the main signaling pathway mediating Eda/Edar signaling. Black arrows represent processes (chemical reactions, transport, or binding). Rectangles represent states. A state is a molecule or complex in a physiologic place. The states are color coded as follows: Yellow is the unknown transcription factor TFx and its upstream activation signaling pathway; purple are the mRNA's; green are the promoters that are upregulated by TFx; red are the promoters that are downregulated by TFx. Places are represented by the background ivory or mauve bands of color and are labeled at the bottom of the diagram. Green and red dashed lines represent, respectively, positive or negative regulation of process by states. Processes with only starts or ends cross the boundary of the modeled system. This diagram was produced by ProcessDB software .
Paper: Salivary gland branching morphogenesis: a quantitative systems analysis of the Eda/Edar/NFκB paradigm. Michael Melnick, et al. BMC Dev Biol. 2009;9:32-32. PMC2700095, F10
Pathway figure: Alternative kinetic model incorporating unknown transcription factor (TFx) activation by Eda/Edar signaling
